MNXR108795: 4-hydroxyphenylethanol:NAD+ oxidoreductase

Reaction: NADH (MNXM10) + H(+) (MNXM1) + (4-hydroxyphenyl)acetaldehyde (MNXM479) = 4-tyrosol (MNXM4964) + NAD(+) (MNXM8)
Mass and charge balanced.
EC numbers: 1.1.1.1 (alcohol dehydrogenase); 1.1.1.90 (aryl-alcohol dehydrogenase)

The same reaction in each source database:
- KEGG R04304 (4-hydroxyphenylethanol:NAD+ oxidoreductase): 4-Hydroxyphenylethanol + NAD+ <=> 4-Hydroxyphenylacetaldehyde + NADH + H+
- MetaCyc RXN3O-4113: 4-tyrosol + NAD+ <= H+ + (4-hydroxyphenyl)acetaldehyde + NADH
- ModelSEED rxn02996 (4-Hydroxyphenylethanol:NAD+ oxidoreductase; R04304): NAD + Tyrosol = NADH + H+ + 4-Hydroxyphenylacetaldehyde
- ModelSEED rxn26743 (RXN3O-4113.m; 4-Hydroxyphenylethanol:NAD+ oxidoreductase): NAD + Tyrosol = NADH + H+ + 4-Hydroxyphenylacetaldehyde
- ModelSEED rxn38667 (RXN3O-4113.d; 4-Hydroxyphenylethanol:NAD+ oxidoreductase): NADH + H+ + 4-Hydroxyphenylacetaldehyde = NAD + Tyrosol
- ModelSEED rxn38668 (RXN3O-4113.e; 4-Hydroxyphenylethanol:NAD+ oxidoreductase): NADH + H+ + 4-Hydroxyphenylacetaldehyde = NAD + Tyrosol
- ModelSEED rxn38669 (RXN3O-4113.n; 4-Hydroxyphenylethanol:NAD+ oxidoreductase): NADH + H+ + 4-Hydroxyphenylacetaldehyde = NAD + Tyrosol
- VMH HPEOR: Nicotinamide adenine dinucleotide + Tyrosol => h + Nicotinamide adenine dinucleotide - reduced + (4-hydroxyphenyl)acetaldehyde
